Hsf2: innate immunity interactions
Curated in InnateDB. Organism: Mus musculus.

- Hsf2 interacts with Cd300lb (transcriptional regulation; Cd300lb dna). chromatin immunoprecipitation array, testis, PMID 18682557